Ortholog: superoxide reductase
KEGG ortholog K05919
Symbol: dfx
EC: 1.15.1.2

[Functional classification]
- KEGG Orthology (KO) > Not Included in Pathway or Brite > Unclassified: metabolism > Enzymes with EC numbers
- Enzymes > 1. Oxidoreductases > 1.15  Acting on superoxide as acceptor > 1.15.1  Acting on superoxide as acceptor (only sub-subclass identified to date) > 1.15.1.2  superoxide reductase

[Cross-references]
- COG: COG2033
- GO: 0050605

[References]
- Jenney FE Jr et al. Anaerobic microbes: oxygen detoxification without superoxide dismutase. Science 286:306-9 (1999) doi:10.1126/science.286.5438.306
- Lombard M et al. Reaction of the desulfoferrodoxin from Desulfoarculus baarsii with superoxide anion. Evidence for a superoxide reductase activity. J Biol Chem 275:115-21 (2000) doi:10.1074/jbc.275.1.115
